Pathway figure: Dynamic Network of Transcription and Pathway Crosstalk to Reveal Molecular Mechanism of MGd-Treated Human Lung Cancer Cells
Paper: Dynamic Network of Transcription and Pathway Crosstalk to Reveal Molecular Mechanism of MGd-Treated Human Lung Cancer Cells. Liyan Shao, et al. PLoS One. 2012;7(5):e31984. PMC3365074, F1

Caption: . Flowchart of dynamic transcriptional regulatory network construction.
